Nurr1 pathway and Nurr1‐based therapies for Parkinson's disease
Nurr1‐Based Therapies for Parkinson's Disease. Jie Dong, et al. CNS Neurosci Ther. 2016 May;22(5):351-359. PMC4833611, F1

Nurr1 pathway and Nurr1‐based therapies for Parkinson's disease. This figure summarizes the present potential Nurr1‐based therapies, including Nurr1 agonists, gene therapy, and potential regulatory targets of Nurr1 expression. Abbreviations: AF, activation function; cAMP, cyclic adenosine monophosphate; DBD, DNA‐binding domain; FZD, frizzled; GDNF, glial cell line‐derived neurotrophic factor; LBD, ligand‐binding domain; LRP, lipoprotein receptor; microRNA‐132, miR‐132; Ret, proto‐oncogene tyrosine‐protein kinase receptor; RXR, retinoid X receptor; UPS, ubiquitin proteasome system.

Possible Homo sapiens genes, matched automatically to the figure's text: GDNF, RET, CTNNB1, CAPG, SP1
